RIPPLY2 mutation
KEGG variant 134701v1, Homo sapiens
Type: Loss of function
Gene: RIPPLY2  protein ripply2 isoform 1

Variations:
* mutations; OmimVar: 609891

Networks:
* NOTCH signaling (nt06511)

Diseases:
* Spondylocostal dysostosis (H00517)

References:
* Zhou B et al. Notch signaling pathway: architecture, disease, and therapeutics. Signal Transduct Target Ther 7:95 (2022) PMID:35332121
